valerena-4,7(11)-diene synthase
KEGG ortholog K21985
Symbol: TPS2
EC: 4.2.3.139

[Functional classification]
- KEGG Orthology (KO) > Not Included in Pathway or Brite > Unclassified: metabolism > Enzymes with EC numbers
- Enzymes > 4. Lyases > 4.2  Carbon-oxygen lyases > 4.2.3  Acting on phosphates > 4.2.3.139  valerena-4,7(11)-diene synthase

[References]
- Pyle BW et al. Enzymatic synthesis of valerena-4,7(11)-diene by a unique sesquiterpene synthase from the valerian plant (Valeriana officinalis). FEBS J 279:3136-46 (2012) doi:10.1111/j.1742-4658.2012.08692.x
